# (R)-axinyssene synthase
KEGG ortholog K26353
Symbol: cysTC2
EC: 4.2.3.209

## Functional classification
  KEGG Orthology (KO) > Not Included in Pathway or Brite > Unclassified: metabolism > Enzymes with EC numbers
  Enzymes > 4. Lyases > 4.2  Carbon-oxygen lyases > 4.2.3  Acting on phosphates > 4.2.3.209  (R)-axinyssene synthase

## Cross-references
  COG: COG0382

## References
  Yang YL et al. Discovery and Characterization of a New Family of Diterpene Cyclases in Bacteria and Fungi. Angew Chem Int Ed Engl 56:4749-4752 (2017) PMID:28371074
